Target: RASSF1+RASSF5
Organism: Homo sapiens
Identifier: complex of Q8WWW0_Q9NS23

Regulation collected from pathway and interaction resources:
- Signalling regulators without a cited paper, each activates RASSF1+RASSF5: HRAS, KRAS, NRAS [KEGG-MEDICUS]

Intercellular roles and location: intracellular